Pathway figure: Revisiting the dual pathway hypothesis of Chorismate production in plants
Paper: Revisiting the dual pathway hypothesis of Chorismate production in plants. Joseph H Lynch. Hortic Res. 2022;9:uhac052. PMC8945279, F3

Caption: Visualization of parallels between apparent respective redundancy in terpenoid and shikimate pathways. Although they both produce IPP and DMAPP, the MEP and MVA pathways of terpenoid synthesis (left panel) differ in localization, substrate source, and physiological function. A similar scenario is proposed as part of the shikimate Dual Pathway Hypothesis (right panel). For simplicity, intercompartmental transport and metabolic interconnections between central catabolic (glycolysis, pentose phosphate pathway) and anabolic (Calvin-Benson cycle, pentose phosphate pathway, gluconeogenesis) processes are omitted from schematic. Abbreviations not described elsewhere in the manuscript: GAP, glyceraldehyde-3-phosphate; Pyr, pyruvate.
